Pathway figure: Correlation network diagram exploring the correlation between key metabolites and related functional metabolites through the KEGG pathway
Paper: Enhanced functional properties and volatile profiles in Lactobacillus-fermented Hylocereus megalanthus juice: A strain-dependent analysis. Wenjing Zhang, et al. Food Chem X. 2025 Oct;31(NA). PMC12593576, F5

Caption: A correlation network diagram exploring the correlation between key metabolites and related functional metabolites through the KEGG pathway. The blank components indicate other relevant metabolites involved in the metabolic pathway, whereas the red components represent crucial metabolites and associated functional metabolites in H. megalanthus juice before and after fermentation.Changes in compound abundance are displayed on the heatmap. (For interpretation of the references to color in this figure legend, the reader is referred to the web version of this article.)
